Drug: Shakuyakukanzobushito
KEGG drug D06980

[Properties]
  Component: Peony root, Glycyrrhiza, Processed aconite root

[Efficacy]
  Analgesic, Anti-inflammatory, Antirheumatic

[Classification]
  Therapeutic category of drugs in Japan > 5  Crude drugs and Chinese medicine formulations > 52  Traditional Chinese medicines > 520  Traditional Chinese medicines > 5200  Traditional Chinese medicines
  Risk category of Japanese OTC drugs > Second-class OTC drugs > TCM formulas > Shakuyakukannzobushito
  Traditional Chinese Medicine in Japan > Formulas > Formulas for warming the interior > Formulas for warming the interior
  Traditional Chinese Medicine in Japan > Formulas > Other formulas > Formulas for relieving strains and pains

[Comment]
  Therapeutic category: 5200
  Product: D06980<JP>

[Cross-references]
  PubChem: 51091322
